Mechanisms of several lncRNAs in CC
Roles and Mechanisms of the Long Noncoding RNAs in Cervical Cancer. Miguel Ángel Cáceres-Durán, et al. Int J Mol Sci. 2020 Dec;21(24):9742. PMC7766288, F2

Potential mechanisms of several lncRNAs in CC. Some lncRNAs play significant roles in CC progression by sponging miRNAs and interacting with other proteins, altering the cell cycle. (a) HOTAIR could act as a sponge for miR-143-3p, promoting BCL-2 expression. Also, HOTAIR exerts its tumor-promoting effect by sponging miR-17-5p and may indirectly modulate MAPK1 expression by binding to miR-23b. (b) H19 interacts with miRNAs of the let-7 family regulating diverse cellular processes. (c) MALAT1 may regulate cell proliferation through the P16INK4A/CDKs/RB pathway. (d) Cervical Carcinoma High-Expressed 1 (CCHE1) enhancing the expression of PCNA, CCHE1 also participates in the ERK/MAPK pathway. (e) ANRIL inhibition guides the inactivation of the PI3K/Akt pathway. (f) Maternally expressed gene 3 (MEG3) functions as a tumor-suppressor via regulating miR-21-5p. (g) Bladder cancer-associated transcript 1 (BLACAT1) binds to PRC2 and promotes proliferation, migration and invasion by modulating Wnt/β-catenin pathway. (h) X-inactive specific transcript (XIST) can play the role of an oncogene activating the Wnt/β-catenin pathway. (i) SPRY4-Intronic transcript or Sprouty4-Intronic transcript 1 (SPRY4-IT1) could bind to miR-101-3p to regulate the expression of the target gene ZEB1. (j) GAS5 expression is decreased in CC, leading to dysregulation of miR-196a and miR-205, which function as oncogenic miRNAs by targeting FOXO1 and PTEN, respectively. (k) DLX6 antisense RNA 1 (DLX6-AS1) may promote cell proliferation by sponging miR‑199a. (l) HOXD-AS1 upregulates ZEB1 through binding to miR-130a-3p. (m) CRNDE acts as an oncogene in CC through sponging miR-183. (n) PVT1 acts as a sponge for miR-424, miR-195 and miR-200b. Overall, the figure shows some summarized molecular mechanisms by which the lncRNAs promote cell growth, migration and proliferation and EMT in a CC cell. Information extended in the text.

Text mining of the figure suggests these Homo sapiens genes: MALAT1, MEG3, DLX6-AS1, SPRY4-IT1, MTOR, ZEB1, HOTAIR, PVT1, EZH2, CRNDE, CTNNB1, BLACAT1, H19, XIST, PTEN, PCNA
